O-alpha-D-galactopyranosyl-(1->6)-O-alpha-D-galactopyranosyl-(1->6)-O-alpha-D-galactopyranosyl-(1->3)-1D-chiro-inositol (cpd25116) in ModelSEED biochemistry

formula C24H42O21, charge 0, mass 666.0; SMILES OC[C@H]1O[C@H](OC[C@H]2O[C@H](OC[C@H]3O[C@H](O[C@H]4[C@H](O)[C@@H](O)[C@@H](O)[C@H](O)[C@@H]4O)[C@H](O)[C@@H](O)[C@H]3O)[C@H](O)[C@@H](O)[C@H]2O)[C@H](O)[C@@H](O)[C@H]1O; InChIKey XCUQINBMYSWRHJ-SSRWMGOCSA-N

Synonyms: fagopyritol A3

MetaCyc CPD-8258

Formed in:
- H2O [inside] + ATP [inside] + O-alpha-D-galactopyranosyl-(1->6)-O-alpha-D-galactopyranosyl-(1->6)-O-alpha-D-galactopyranosyl-(1->3)-1D-chiro-inositol [outside] => ADP [inside] + Phosphate [inside] + H+ [inside] + O-alpha-D-galactopyranosyl-(1->6)-O-alpha-D-galactopyranosyl-(1->6)-O-alpha-D-galactopyranosyl-(1->3)-1D-chiro-inositol [inside] (rxn18568, EC 3.6.3.18)
- O-alpha-D-galactopyranosyl-(1->6)-O-alpha-D-galactopyranosyl-(1->3)-1D-chiro-inositol + Galactosides <=> O-alpha-D-galactopyranosyl-(1->6)-O-alpha-D-galactopyranosyl-(1->6)-O-alpha-D-galactopyranosyl-(1->3)-1D-chiro-inositol (rxn24926)
- O-alpha-D-galactopyranosyl-(1->6)-O-alpha-D-galactopyranosyl-(1->6)-O-alpha-D-galactopyranosyl-(1->3)-1D-chiro-inositol [outside] <=> O-alpha-D-galactopyranosyl-(1->6)-O-alpha-D-galactopyranosyl-(1->6)-O-alpha-D-galactopyranosyl-(1->3)-1D-chiro-inositol [inside] (rxn29431)
- H+ [outside] + O-alpha-D-galactopyranosyl-(1->6)-O-alpha-D-galactopyranosyl-(1->6)-O-alpha-D-galactopyranosyl-(1->3)-1D-chiro-inositol [outside] <=> H+ [inside] + O-alpha-D-galactopyranosyl-(1->6)-O-alpha-D-galactopyranosyl-(1->6)-O-alpha-D-galactopyranosyl-(1->3)-1D-chiro-inositol [inside] (rxn29600)